Pathway figure: Allene oxide synthase and its relationship to the catalytic cycle of cytochrome P450s
Paper: Cytochrome P450-type Hydroxylation and Epoxidation in a Tyrosine-liganded Hemoprotein, Catalase-related Allene Oxide Synthase. William E. Boeglin, et al. J Biol Chem. 2012 Jul 13;287(29):24139-24147. PMC3397841, FIGURE 1

Caption: Allene oxide synthase and its relationship to the catalytic cycle of cytochrome P450s. A, cAOS catalyzes transformation of its natural substrate 8R-HPETE to an allene oxide, which can subsequently rearrange to a cyclopentenone. B, the circular route represents the conventional monooxygenase pathway, involving molecular oxygen and NADPH and leading to Compound I, which initiates reaction with substrate. The peroxide shunt pathway uses an oxygen donor, [O], to form Compound I and bypass the need for O2 and NADPH. In fatty acid peroxide-metabolizing enzymes (CYP 5, 8A, 74, and cAOS), the ferric enzyme initiates reaction and forms Compound II directly. Por+· represents a radical cation on the heme porphyrin ring.
